Compound: 3-Indoleacetonitrile
KEGG compound C02938
Also called: Indol-3-ylacetonitrile; Indole-3-acetonitrile; (Indol-3-yl)acetonitrile

Properties:
* Formula: C10H8N2
* Exact mass: 156.0687
* Mol weight: 156.18

Reactions:
* 3-Indoleacetonitrile + 2 H2O <=> Indole-3-acetate + Ammonia (R03093, EC 3.5.5.1)
* (Indol-3-yl)acetamide <=> 3-Indoleacetonitrile + H2O (R04020, EC 4.2.1.84)
* Indole-3-acetaldehyde oxime <=> 3-Indoleacetonitrile + H2O (R04093, EC 4.8.1.3)
* Glucobrassicin + H2O <=> 3-Indoleacetonitrile + D-Glucose + Sulfate + Sulfur (R04094, EC 3.2.1.147)

Pathways:
* Tryptophan metabolism (map00380)
* Glucosinolate biosynthesis (map00966)
* Metabolic pathways (map01100)
* Biosynthesis of secondary metabolites (map01110)

Cross-references:
* CAS: 771-51-7
* PubChem: 5857
* ChEBI: 17566
* KNApSAcK: C00000107
* PDB-CCD: 3BO[PDBj]
* J-GLOBAL: J1.733G
